The Gap Junction-forming Innexin (Innexin) Family (TC 1.A.25)
============================================================

Transporter Classification Database family. Class 1: Channels/Pores; subclass 1.A: α-Type Channels. Superfamily: Leucine-rich Repeat-containing Domain (LRRD) Superfamily.

Innexins comprise a large family of proteins that form intercellular gap junctional channels in invertebrates, but only a few have been functionally characterized. These junctions allow electrical coupling as well as the free flow of small molecules between cells. The C. elegans INX-3, but not a paralogue, EAT-5, induced electrical coupling between Xenopus oocyte pairs (Landesman et al., 1999). Voltage and pH gating of INX-3 channels is functionally similar to that of vertebrate connexin channels (TC# 1.A.24). Many paralogues of the innexin family are found in both C. elegans and D. melanogaster as well as other invertebrates, and these proteins are subject to differential developmental control in various body tissues. Innexins exhibit a 4 TMS topology. Homologues, called pannexins, have been identified in vertebrates (Hua et al., 2003; Yen and Saier, 2007). The LRRC8 family (TC# 1.A.25.3) is a member of the Pfam pannexin-like superfamily. The structures of LRRC8 proteins have been determined, and they resemble connexins (Deneka et al. 2018). C. elegans unpiared innexins form gap junctions that transport ions including K+ and small molecules such as ATP (Sangaletti et al. 2014).

Gap junctions are widespread in immature neuronal circuits. A transient network formed by the innexin gap-junction protein NSY-5 coordinates left-right asymmetry in the developing nervous system of C. elegans. NSY-5 forms hemichannels and intercellular gap-junction channels, consistent with a combination of cell-intrinsic and network functions (Chuang et al., 2007). In addition to making gap junctions, innexins also form non-junctional membrane channels with properties similar to those of pannexons (Bao et al., 2007). N-terminal- elongated innexins can act as a plug to manipulate hemichannel closure and provide a mechanism connecting the effect of hemichannel closure directly to apoptotic signaling transduction from the intracellular to the extracellular compartment (Chen et al. 2016). The physiology of hemichannels and gap junctions, including ion blockage of hemichannels, voltage gating of gap junctions, and asymmetry and delay of electrical synaptic transmission have been discussed (Wang and Liu 2021).

Pannexins in vertebrates have been studied in some detail (Shestopalov and Panchin, 2008; Boyce et al. 2013). They can form nonjunctional transmembrane 'hemichannels' for transport of molecules of less than 1000 Da, or intercellular gap junctions. They transport Ca2+, ATP, inositol triphosphate, and other small molecules. They can be present in plasma, ER and golgi membranes. Pannexin1 can form homooligomeric channels and heterooligomeric channels with Pannexin2. They form hemichannels with greater ease than connexin subunits (Shestopalov and Panchin, 2008). Scemes (2011) summarized the published data on hemichannel formation by junctional proteins. Silverman et al. 2008 have showed that probenecid inhibited currents mediated by pannexin 1 channels in the same concentration range as observed for inhibition of transport processes. Probenecid did not affect channels formed by connexins. Thus, probenecid allows for discrimination between channels formed by connexins and pannexins. A large protein, Nucleoside-diphosphate-kinase of P. gingivalis is secreted from epithelial cells In the absence of a leader sequence through a Pannexin-1 interactome (Atanasova et al. 2016). Pannexin 1 regulates skeletal muscle regeneration by promoting bleb-based myoblast migration and fusion through a lipid based signaling mechanism (Suarez-Berumen et al. 2021).

The volume-reglated Anion Channel, VRAC, consists of the leucine-rich repeat-containing protein 8A with N-terminal pannexin-like domain, LRRC8A, together with other LRRC8 subunits (B, C, D and E). The first two TMSs of the 4 TMS LRRC8 proteins appear as DUF3733 in CDD (Abascal and Zardoya, 2012). The C-terminal soluble domain shows sequence similarity to the heme-binding protein Shv (9.A.63.1.1) and pollen-specific leucine-rich repeat extension-like proteins (3.A.20.1.1). The volume-regulated anion channel, VRAC, has LRRC8A as a VRAC component. It forms heteromers with other LRRC8 membrane proteins (Voss et al. 2014). Genomic disruption of LRRC8A ablated VRAC currents. Cells with disruption of all five LRRC8 genes required LRRC8A cotransfection with other LRRC8 isoforms to reconstitute VRAC currents. The isoform combination determined the VRAC inactivation kinetics. Taurine flux and regulatory volume decrease also depended on LRRC8 proteins. Thus, VRAC defines a class of anion channels, suggests that VRAC is identical to the volume-sensitive organic osmolyte/anion channel VSOAC, and explains the heterogeneity of native VRAC currents (Voss et al. 2014).

Connexins participate in the generation of intercellular calcium waves, in which calcium-mediated signaling responses spread to contiguous cells through gap junction to transmit calcium signaling throughout the airway epithelium. Pannexins in the nasal mucosa contribute not only to ciliary beat modulation via ATP release, but also regulation of mucus blanket components via H2O efflux. The synchronized roles of pannexin and connexin may allow effective mucociliary clearance in nasal mucosa (Ohbuchi and Suzuki 2018). Astrocytes connexins and pannexins play roles in response to acute brain injury (Tichauer and Rovegno 2025).

Using cryo-electron microscopy and X-ray crystallography, Deneka et al. 2018 determined the structure of a homomeric channel of the obligatory subunit LRRC8A (TC# 1.A.25.3.1). This protein conducts ions and has properties in common with endogenous heteromeric channels. Its modular structure consists of a transmembrane pore domain followed by a cytoplasmic leucine-rich repeat domain. The transmembrane domain, which is structurally related to connexins, is wide towards the cytoplasm but constricted on the outside by a structural unit that acts as a selectivity filter. An excess of basic residues in the filter and throughout the pore attracts anions by electrostatic interaction (Deneka et al. 2018).

The transport reaction catalyzed by innexin gap junctions is:

Small molecules (cell 1 cytoplasm) Small molecules (cell 2 cytoplasm)

or for hemichannels:

Small molecules (cell cytoplasm) Small molecules (out)